Kinetic measurements of one enzymatic reaction
Mesocricetus auratus: 3alpha-hydroxysteroid dehydrogenase (A-specific) (EC 1.1.1.213). Source: Demonstration of 3 alpha(17 beta)-hydroxysteroid dehydrogenase distinct from 3 alpha-hydroxysteroid dehydrogenase in hamster liver (PMID 2317205).
  - forward direction; tissue liver; rate law Michaelis-Menten; pH 7.5, 25 °C; concentration(3alpha-Hydroxy-5beta-cholanate) 1e-07 to 8e-07 M, kcat 0.05 s^-1, kcat/Km(3alpha-Hydroxy-5beta-cholanate) 1e+05 M^-1 s^-1, concentration(NAD+) 0.002 M, Km(3alpha-Hydroxy-5beta-cholanate) 5e-07 M
  - reverse direction; tissue liver; rate law Michaelis-Menten; pH 7.5, 25 °C; concentration(NADH) 0.0002 M, concentration(3-Oxo-5beta-cholanate) 1e-05 M, kcat 0.09833 s^-1

Reaction: NAD+ + 3alpha-Hydroxy-5beta-cholanate <-> NADH + H+ + 3-Oxo-5beta-cholanate (SABIO-RK)